# AglR regulon

Organism: Sinorhizobium meliloti 1021
Source: RegPrecise 3
Regulator type: Transcription factor
Regulation mode: repressor
Size: 6 genes in 2 operons
Method: comparative genomics reconstruction; positions are relative to the first gene's start codon

Regulated operons:
- aglE-aglF-aglG-aglA-aglK. Site: AACTCAAAGCGCTTTGAATG at -104 (score 6.6). Genes: aglE (SMc03061): Alpha-glucoside ABC transporter periplasmic sugar-binding protein; aglF (SMc03062): Alpha-glucoside ABC transporter permease protein; aglG (SMc03063): Alpha-glucoside ABC transporter permease protein; aglA (SMc03064): Alpha-glucosidase AglA; aglK (SMc03065): Alpha-glucoside transport ATP-binding protein AglK.
- aglR. Sites: CATTCAAAGCGCTTTGAGTT at -233 (score 6.6); TATTCAAAGCGCTTTGGAAG at -30 (score 6.3). Genes: aglR (SMc03060): Transcriptional regulator of alpha-glucoside utilization, LacI family.

Biological process: Alpha-glucosides utilization
Effector: Alpha-glucoside; Maltose; Trehalose; Sucrose
Regulator family: LacI
Regulator locus tag: SMc03060
Regulog: AglR - Rhizobiales
